Enzyme: glutamate 5-kinase
EC 2.7.2.11
Class: Transferases > Transferring phosphorus-containing groups > Phosphotransferases with a carboxy group as acceptor
Systematic name: ATP:L-glutamate 5-phosphotransferase
Also called: ATP-L-glutamate 5-phosphotransferase; ATP:gamma-L-glutamate phosphotransferase; gamma-glutamate kinase; gamma-glutamyl kinase; glutamate kinase

Reaction:
- ATP + L-glutamate = ADP + L-glutamate 5-phosphate

Reactions in KEGG:
- ATP + L-Glutamate <=> ADP + L-Glutamyl 5-phosphate (R00239)

Substrates:
- ATP; L-glutamate

Products:
- ADP; L-glutamate 5-phosphate

Pathways:
- Arginine and proline metabolism (map00330)
- Carbapenem biosynthesis (map00332)
- Metabolic pathways (map01100)
- Biosynthesis of secondary metabolites (map01110)

Comment:
- In the absence of downstream enzymes, the product rapidly cyclizes to 5-oxo-L-proline and phosphate.

Orthologs:
- delta-1-pyrroline-5-carboxylate synthetase (ALDH18A1, P5CS, K12657): human ALDH18A1; Arabidopsis P5CS1, P5CS2
- glutamate 5-kinase (proB, K00931): budding yeast PRO1, YHR033W; E. coli proB

History:
- EC 2.7.2.11 created 1976

References:
- Baich A. Proline synthesis in Escherichia coli. A proline-inhibitable glutamic acid kinase. Biochim Biophys Acta 192:462-7 (1969) PMID:4904678
